CPR5 (SGD:S000002712)
GO-CAM causal activity model. Organism: Saccharomyces cerevisiae S288C.

Annotated activities:
- CPR5 has no recorded biological process [GO_REF:0000015]
- CPR5 has peptidyl-prolyl cis-trans isomerase activity [PMID 8377189]
Other statements:
- CPR5 (located in cytoplasm) [PMID 11914276]
- CPR5 (located in endoplasmic reticulum) [PMID 11914276]